Organism: Homo sapiens
Source: OmniPath curated transcription factor targets

Targets, with the resources that list them (2):
- MAOA (monoamine oxidase A): PAZAR; PMID 15654081, 16728402
- MAOB (monoamine oxidase B): TRRUST; PMID 20980443

Transcription factor: CDCA7L (cell division cycle associated 7 like)
